TxtE, Cytochrome P450 (MITE MITE0000262; uniprot C9ZDC6, genpept CBG70284.1)

Organism: Streptomyces scabiei 87.22
Cluster: thaxtomin D, thaxtomin A, thaxtomin C, thaxtomin B (MIBiG BGC0002089)
Cofactors: FAD, Flavin mononucleotide, Heme, NAD, NADP, FeS
Can only modify tryptophan in 4-position. Enzyme shows some substrate promiscuity (L-tryptophan derivatives) but does not accept D-tryptophan.

Reaction 1: other. Nitrates free-floating L-tryptophan as the first committed step in the thaxtomin biosynthetic pathway.
  N[C@@H](Cc1c[nH]c2ccccc12)C(=O)O => N[C@@H](Cc1c[nH]c2cccc([N+](=O)[O-])c12)C(=O)O (Nitrates L-tryptophan exclusively in 4-position. D-tryptophan is not accepted) [intermediate]
  reaction SMARTS: [#7:1]\[#6@:2](-[#6:13](-[#8:15])=[#8:14])-[#6:3]-[#6:4]1:[#6:8]2:[#6:9]:[#6:10]:[#6:11]:[#6:12]:[#6:7]:2:[#7:6]:[#6:5]:1>>[#7:1]\[#6@:2](-[#6:13](-[#8:15])=[#8:14])-[#6:3]-[#6:4]1:[#6:8]2:[#6:9](-[#7;+](=[#8])-[#8;-]):[#6:10]:[#6:11]:[#6:12]:[#6:7]:2:[#7:6]:[#6:5]:1
  Rhea 82103, EC 1.14.15.41
  evidence: Heterologous expression, In vitro assay, Site-directed mutagenesis; doi:10.1021/jacsau.5c01378, doi:10.1038/nchembio.1048, doi:10.1002/cbic.201402241

References: doi:10.1038/nchembio.1048